EC 2.7.8.44: teichoic acid glycerol-phosphate primase (BRENDA)
MetaCyc pathways: poly(3-O-beta-D-glucopyranosyl-N-acetylgalactosamine 1-phosphate) wall teichoic acid biosynthesis; poly(glycerol phosphate) wall teichoic acid biosynthesis; poly(ribitol phosphate) wall teichoic acid biosynthesis I (B. subtilis); poly(ribitol phosphate) wall teichoic acid biosynthesis II (S. aureus)
BRENDA pathways: teichoic acid biosynthesis

Brown, S.; Zhang, Y.; Walker, S. a revised pathway proposed for Staphylococcus aureus wall teichoic acid biosynthesis based on in vitro reconstitution of the intracellular steps (2008), Chem. Biol., 15, 12-21.
Organisms: Staphylococcus aureus, Staphylococcus aureus NCTC 8325
Protein: tarB (Q2G2X4) [Staphylococcus aureus, Staphylococcus aureus NCTC 8325]
Natural substrates and products: CDP-glycerol + N-acetyl-beta-D-mannosaminyl-(1->4)-N-acetyl-alpha-D-glucosaminyl-diphospho-ditrans,octacis-undecaprenol -> CDP + 4-O-((2R)-1-glycerophospho)-N-acetyl-beta-D-mannosaminyl-(1->4)-N-acetyl-alpha-D-glucosaminyl-diphospho-ditrans,octacis-undecaprenol [Staphylococcus aureus, Staphylococcus aureus NCTC 8325]
Names used: SA643 [Staphylococcus aureus]; tarB [Staphylococcus aureus]

DElia, M.A.; Pereira, M.P.; Chung, Y.S.; Zhao, W.; Chau, A.; Kenney, T.J.; Sulavik, M.C.; Black, T.A.; Brown, E.D. Lesions in teichoic acid biosynthesis in Staphylococcus aureus lead to a lethal gain of function in the otherwise dispensable pathway (2006), J. Bacteriol., 188, 4183-4189.
Organisms: Staphylococcus aureus
Names used: tarB

Bhavsar, A.P.; D'Elia, M.A.; Sahakian, T.D.; Brown, E.D. The Amino terminus of Bacillus subtilis TagB possesses separable localization and functional properties (2007), J. Bacteriol., 189, 6816-6823.
Organisms: Bacillus subtilis, Bacillus subtilis 168
Protein: tagB (P27621) [Bacillus subtilis, Bacillus subtilis 168]
Natural substrates and products: CDP-glycerol + N-acetyl-beta-D-mannosaminyl-(1->4)-N-acetyl-alpha-D-glucosaminyl-diphospho-ditrans,octacis-undecaprenol -> CDP + 4-O-((2R)-1-glycerophospho)-N-acetyl-beta-D-mannosaminyl-(1->4)-N-acetyl-alpha-D-glucosaminyl-diphospho-ditrans,octacis-undecaprenol [Bacillus subtilis, Bacillus subtilis 168]
Function: metabolism (the enzyme is implicated in the priming step of poly(glycerol phosphate) wall teichoic acid synthesis) [Bacillus subtilis]
Localisation: membrane [Bacillus subtilis]
Names used: tagB [Bacillus subtilis]

Formstone, A.; Carballido-Lopez, R.; Noirot, P.; Errington, J.; Scheffers, D.J. Localization and interactions of teichoic acid synthetic enzymes in Bacillus subtilis (2008), J. Bacteriol., 190, 1812-1821.
Organisms: Bacillus subtilis, Bacillus subtilis 168
Protein: tagB (P27621) [Bacillus subtilis, Bacillus subtilis 168]
Natural substrates and products: CDP-glycerol + N-acetyl-beta-D-mannosaminyl-(1->4)-N-acetyl-alpha-D-glucosaminyl-diphospho-ditrans,octacis-undecaprenol -> CDP + 4-O-((2R)-1-glycerophospho)-N-acetyl-beta-D-mannosaminyl-(1->4)-N-acetyl-alpha-D-glucosaminyl-diphospho-ditrans,octacis-undecaprenol [Bacillus subtilis, Bacillus subtilis 168]
Localisation: cytoplasmic membrane [Bacillus subtilis]
Names used: Tag primase [Bacillus subtilis]; tagB [Bacillus subtilis]

Chan, Y.G.; Frankel, M.B.; Dengler, V.; Schneewind, O.; Missiakas, D. Staphylococcus aureus mutants lacking the LytR-CpsA-Psr family of enzymes release cell wall teichoic acids into the extracellular medium (2013), J. Bacteriol., 195, 4650-4659.
Organisms: Staphylococcus aureus, Staphylococcus aureus RN4220
Function: malfunction (enzyme mutations inhibit growth) [Staphylococcus aureus]
Names used: tagB [Staphylococcus aureus]

Bhavsar, A.P.; Truant, R.; Brown, E.D. The TagB protein in Bacillus subtilis 168 is an intracellular peripheral membrane protein that can incorporate glycerol phosphate onto a membrane-bound acceptor in vitro (2005), J. Biol. Chem., 280, 36691-36700.
Organisms: Bacillus subtilis, Bacillus subtilis 168
Protein: tagB (P27621) [Bacillus subtilis, Bacillus subtilis 168]
Natural substrates and products: CDP-glycerol + N-acetyl-beta-D-mannosaminyl-(1->4)-N-acetyl-alpha-D-glucosaminyl-diphospho-ditrans,octacis-undecaprenol -> CDP + 4-O-((2R)-1-glycerophospho)-N-acetyl-beta-D-mannosaminyl-(1->4)-N-acetyl-alpha-D-glucosaminyl-diphospho-ditrans,octacis-undecaprenol [Bacillus subtilis, Bacillus subtilis 168]
Localisation: cytoplasmic membrane [Bacillus subtilis]
Variants: H126A (the mutant shows 75% less activity relative to the wild type enzyme) [Bacillus subtilis]
Subunits: x * 47079, calculated from amino acid sequence [Bacillus subtilis]
Molecular weight: 47079 Da [Bacillus subtilis]
Cloning: expressed in Escherichia coli BL21 cells [Bacillus subtilis]
Purification: HiTrap column chromatography and Superdex 200 gel filtration [Bacillus subtilis]
Names used: CDP-glycerol:N-acetyl-beta-D-mannosaminyl-1,4-N-acetyl-D-glucosaminyldiphosphoundecaprenyl glycerophosphotransferase [Bacillus subtilis]; Tag primase [Bacillus subtilis]; tagB [Bacillus subtilis]

Prayitno, N.; Archibald, A. The effects of growth conditions on cell wall composition and cell morphology in a temperature-sensitive tag-B mutant of Bacillus subtilis (1997), World J. Microbiol. Biotechnol., 13, 207-217.
Organisms: Bacillus subtilis, Bacillus subtilis 168
Protein: tagB (P27621) [Bacillus subtilis, Bacillus subtilis 168]
Natural substrates and products: CDP-glycerol + N-acetyl-beta-D-mannosaminyl-(1->4)-N-acetyl-alpha-D-glucosaminyl-diphospho-ditrans,octacis-undecaprenol -> CDP + 4-O-((2R)-1-glycerophospho)-N-acetyl-beta-D-mannosaminyl-(1->4)-N-acetyl-alpha-D-glucosaminyl-diphospho-ditrans,octacis-undecaprenol [Bacillus subtilis, Bacillus subtilis 168]
Variants: the temperature-sensitive tagB mutant strain BR19-200B has a defect in teichoic acid synthesis [Bacillus subtilis]
Names used: tagB [Bacillus subtilis]